Organism: Ehrlichia ruminantium (strain Gardel)

Sub-pathway: succinate from succinyl-CoA (ligase route)
Step 1 of 1: Succinate--CoA ligase [ADP-forming] subunit beta, gene sucC (ERGA_CDS_01440), UniProt Q5FH54, EC 6.2.1.5
  succinyl-CoA + ADP + phosphate => succinate + ATP + CoA [RHEA:17661]
  succinyl-CoA + GDP + phosphate => GTP + succinate + CoA [RHEA:22120]
  Cofactors: Mg(2+)
  Function: Succinyl-CoA synthetase functions in the citric acid cycle (TCA), coupling the hydrolysis of succinyl-CoA to the synthesis of either ATP or GTP and thus represents the only step of substrate-level phosphorylation in the TCA. The beta subunit provides nucleotide specificity of the enzyme and binds the substrate succinate, while the binding sites for coenzyme A and phosphate are found in the alpha subunit.
  Evidence for the pathway: by sequence model

Pathway: tricarboxylic acid cycle (carbohydrate metabolism) in Ehrlichia ruminantium (strain Gardel).
